(S)-3-Hydroxy-2-methyl-butanoyl-CoA = 2-Methylbut-2-enoyl-CoA + H2O ( Valine,Leucine and Isoleucine degradation )

Organism: Homo sapiens
Source: INOH (Pathway Commons 12) MI0032817

Steps:

Step 1: Lyase process
H2O + 2-Methylbut-2-enoyl-CoA <=> (S)-3-Hydroxy-2-methyl-butanoyl-CoA
Compartment: cell
Catalysed by: EHHADH | HADHA | ECHS1
Where:
  2-Methylbut-2-enoyl-CoA = 2-methylcrotonoyl-CoA
  (S)-3-Hydroxy-2-methyl-butanoyl-CoA = (2S,3S)-3-hydroxy-2-methylbutanoyl-CoA
Follows, from another pathway: NAD+ + (S)-3-Hydroxy-2-methyl-butanoyl-CoA = NADH + 2-Methyl-3-acetoacetyl-CoA ( Valine,Leucine and Isoleucine degradation ); 2-Methyl-butanoyl-CoA + Acceptor = 2-Methylbut-2-enoyl-CoA + Reduced acceptor ( Valine,Leucine and Isoleucine degradation )

Participating genes (3): ECHS1, EHHADH, HADHA